nerolidol
Homo sapiens, Comparative Toxicogenomics Database, MeSH C037055

Nerolidol results in increased expression of mRNA:
- BAX, CASP3 (PMID 35357761)

Nerolidol results in decreased expression of mRNA:
- BCL2, CCND1 (PMID 35357761)

Interactions in context:
- nerolidol results in increased expression of and results in increased phosphorylation of MAPK8 mRNA (PMID 35357761)

Effects on cell and tissue processes:
- nerolidol results in increased negative regulation of cell adhesion, in Cell Line, Tumor, Bone and Bones (PMID 35357761)
- nerolidol results in increased positive regulation of apoptotic process, in Cell Line, Tumor, Bone and Bones (PMID 35357761)
- nerolidol results in increased positive regulation of mitochondrial membrane potential, in Cell Line, Tumor, Bone and Bones (PMID 35357761)
- nerolidol results in increased positive regulation of reactive oxygen species biosynthetic process, in Cell Line, Tumor, Bone and Bones (PMID 35357761)
- nerolidol affects regulation of cell cycle, in Cell Line, Tumor, Bone and Bones (PMID 35357761)
